Regulatory module: Module M119: ion transport
Species: Bacillus subtilis subsp. subtilis str. 168
Database: Abasy Atlas
Enriched processes: ion transport (GO:0006811, q = 6.0e-05); iron ion homeostasis (GO:0055072, q = 5.6e-05)
Method: natural decomposition of the regulatory network into locally independent modules

Genes:
- btr
- feuA: iron-uptake system-binding protein
- feuB: iron-uptake system permease protein FeuB
- feuC: iron-uptake system permease protein FeuC
- ybbA: hypothetical protein
